DLX5: pathway-derived functional interactions
Reactome functional interaction network. Organism: Homo sapiens.

- DLX5 acts on and is inhibited (-) by [activation, inhibition] CBFB, MSX2, NKX3-2, RUNX2.
- DLX5 is acted on by [activation] BMP2.
- DLX5 is acted on by [expression control] CTBP2, SUZ12, TCF12.